iLJ478: Starch Metabolism
Organism: Thermotoga maritima MSB8
3 reactions and 2 genes.

1. Amylose hydrolysis by alpha-1,4-amylase
   Amylose (n=300 repeat units, alpha-1,4-glc) + 199 H2O => 100 D-Glucose + 100 Maltose  (extracellular space)
   Genes: TM1840

2. Starch hydrolysis by alpha-1,4-amylase and alpha-1,6 pullulanase
   499 H2O + Starch n=1200 repeat units (300 repeat units amylose, 900 repeat units amylopectin, corresponds to potatoe starch) => 100 D-Glucose + 100 Maltose + 300 Maltotriose  (extracellular space)
   Genes: TM1840 and TM1845

3. Pullulane hydrolysis by alpha-1,6 pullulanase and ?
   399 H2O + Pullulan (n=1200 repeat units, alpha-1,4 and alph-1,6 bounds) => 400 Maltotriose  (extracellular space)
   Genes: TM1845